FLYWCH1: innate immunity interactions
Curated in InnateDB. Organism: Homo sapiens.

FLYWCH1 interacts with ELAVL1 (physical association; FLYWCH1 rna). anti bait coimmunoprecipitation, epithelial cell, cervical cell line, PMID 19322201